Target: CYP3A5
Organism: Homo sapiens
Identifier: P20815
Protein name: Cytochrome P450 3A5

Regulation collected from pathway and interaction resources:
1. AR (Androgen receptor) activates CYP3A5 [SPIKE; PMID 17116727]
2. NR1I2 (Nuclear receptor subfamily 1 group I member 2) induces transcription of CYP3A5 [ExTRI, NTNU.Curated; PMID 15252010, 21733184]
3. AR (Androgen receptor) induces transcription of CYP3A5 [HTRI, HTRIdb, DoRothEA confidence D; PMID 17116727]
4. HNF4A (Hepatocyte nuclear factor 4-alpha) induces transcription of CYP3A5 [ExTRI, NTNU.Curated, PAZAR, DoRothEA confidence D; PMID 22994453]
5. NR1I3 (Nuclear receptor subfamily 1 group I member 3) induces transcription of CYP3A5 [ExTRI, NTNU.Curated; PMID 15252010]
6. NR3C1 (Glucocorticoid receptor) induces transcription of CYP3A5 [ExTRI, NTNU.Curated; PMID 12538830]
7. SP1 (Transcription factor Sp1) induces transcription of CYP3A5 [DoRothEA-A, HTRI, HTRIdb, TRRUST, DoRothEA confidence A; PMID 11485307]
8. SP3 (Transcription factor Sp3) induces transcription of CYP3A5 [DoRothEA-A, ExTRI, GEREDB, HTRI, HTRIdb, NTNU.Curated, TRRUST, DoRothEA confidence A; PMID 11485307]
9. VDR (Vitamin D3 receptor) induces transcription of CYP3A5 [TRRUST, DoRothEA confidence D; PMID 22939842]
10. YY1 (Transcriptional repressor protein YY1) induces transcription of CYP3A5 [TRRUST, DoRothEA confidence D; PMID 22292071]
11. hsa-miR-500;hsa-miR-500a targets the mRNA of CYP3A5 [miRTarBase; PMID 31955224]
12. Small molecules without a cited paper, each acts on CYP3A5: 123631, 176870, 208908, 31703, 3385, 36314, 42611257, 444795, 5291, 5755, 5865, 6279, 9823820, 9854073 [CancerDrugsDB]

Intercellular roles and location: intracellular, receptor, transmembrane, transmembrane predicted